MNXR118637: reaction in the MetaNetX namespace

Reaction: 5-dehydro-L-gluconate (MNXM114460) = keto-D-tagaturonate (MNXM728348)
Mass and charge balanced.
Compounds:
- 5-dehydro-L-gluconate (MNXM114460; chebi:137108), C6H9O7, charge -1, SMILES O=C([O-])[C@@H](O)[C@H](O)[C@@H](O)C(=O)CO
- keto-D-tagaturonate (MNXM728348; chebi:17886), C6H9O7, charge -1, SMILES O=C([O-])[C@@H](O)[C@H](O)[C@H](O)C(=O)CO
EC numbers: 5.3.3

The same reaction in each source database:
- MetaCyc RXN-14360: 5-dehydro-L-gluconate => D-tagaturonate
- Rhea 53272: 5-dehydro-L-gluconate = keto-D-tagaturonate
- ModelSEED rxn44001: 5-dehydro-L-gluconate = D-Tagaturonate
